MNXR194276: [histone H3]-lysine(9) N-dimethyltransferase

Reaction: N(6),N(6)-dimethyl-L-lysyl(9)-[histone H3] + 2 S-adenosyl-L-homocysteine = L-lysyl(9)-[histone H3] + 2 S-adenosyl-L-methionine
Not balanced or not checked.
Compounds:
- N(6),N(6)-dimethyl-L-lysyl(9)-[histone H3] (MNXM1091103; rheaG:15541)
- S-adenosyl-L-homocysteine (MNXM1102167; chebi:57856), C14H20N6O5S, charge 0, SMILES NC1=NC=NC2=C1N=CN2[C@@H]1O[C@H](CSCC[C@H]([NH3+])C(=O)[O-])[C@@H](O)[C@H]1O
- L-lysyl(9)-[histone H3] (MNXM1091107; rheaG:15546)
- S-adenosyl-L-methionine (MNXM1363767; chebi:59789), C15H23N6O5S, charge 1, SMILES C[S+](CC[C@H]([NH3+])C(=O)[O-])C[C@H]1O[C@@H](N2C=NC3=C2N=CN=C3N)[C@H](O)[C@@H]1O
EC numbers: 2.1.1.368 ([histone H3]-lysine(9) N-dimethyltransferase)

The same reaction in each source database:
- Rhea 64444: L-lysyl(9)-[histone H3] + 2 S-adenosyl-L-methionine = N(6),N(6)-dimethyl-L-lysyl(9)-[histone H3] + 2 S-adenosyl-L-homocysteine + 2 H(+)
